MNXR195451: all-trans-octaprenyl-diphosphate:4-hydroxybenzoate 3-octaprenyltransferase

Reaction: diphosphate + 3-Octaprenyl-4-hydroxybenzoate = all-trans-octaprenyl diphosphate + 4-hydroxybenzoate + H(+)
Mass and charge balanced.
Compounds:
- diphosphate (MNXM11; chebi:33019), HO7P2, charge -3, SMILES [H]OP(=O)([O-])OP(=O)([O-])[O-]
- 3-Octaprenyl-4-hydroxybenzoate (MNXM1368758; keggC:C05809), C47H70O3, charge 0, SMILES CC(C)=CCC/C(C)=C/CC/C(C)=C/CC/C(C)=C/CC/C(C)=C/CC/C(C)=C/CC/C(C)=C/CC/C(C)=C/CC1=C(O)C=CC(C(=O)O)=C1
- all-trans-octaprenyl diphosphate (MNXM1372305; chebi:57711), C40H65O7P2, charge -3, SMILES CC(C)=CCC/C(C)=C/CC/C(C)=C/CC/C(C)=C/CC/C(C)=C/CC/C(C)=C/CC/C(C)=C/CC/C(C)=C/COP(=O)([O-])OP(=O)([O-])[O-]
- 4-hydroxybenzoate (MNXM164; chebi:17879), C7H5O3, charge -1, SMILES O=C([O-])C1=CC=C(O)C=C1
- H(+) (MNXM1; mnx:PROTON), H, charge 1, SMILES [H+]
EC numbers: 2.5.1.39 (4-hydroxybenzoate polyprenyltransferase)

The same reaction in each source database:
- KEGG R05615 (all-trans-octaprenyl-diphosphate:4-hydroxybenzoate 3-octaprenyltransferase): all-trans-Octaprenyl diphosphate + 4-Hydroxybenzoate <=> 3-Octaprenyl-4-hydroxybenzoate + Diphosphate
